A compound

[Properties]
* Formula: C16H22O4
* Exact mass: 278.1518
* Mol weight: 278.34

[Reactions]
* Bis(2-ethylhexyl)phthalate + H2O <=> this compound + 2-Ethylhexan-1-ol (R04202, EC 3.1.1.60)

Name of this compound: Mono-(2-ethylhexyl)phthalate
KEGG compound C03343
Also called: 2-Ethylhexyl phthalate

[Cross-references]
* CAS: 4376-20-9
* PubChem: 6186
* ChEBI: 17243
* J-GLOBAL: J28.572B
